RPL7
Organism: Homo sapiens

Complexes listed under this subunit:
HT_DM_Cluster10: IFRD1, NOP56, SURF6, NSA2, RPL7, CHD3, IFRD2, GNL2, CHD4, RRP12, RPL7L1, FTSJ3, CHD5, NOC3L, DDX27, GNL3, NIFK, NAT10, DDX47, DDX31, RPF1, GNL3L, DDX18, NOP53, RSL24D1, NOP58 [Compleat; PMID 22036573]